Automatic matches of the figure's words to Homo sapiens gene names (unchecked): MIR668, WFS1, LPL, HNF1B, CDKN2B, FABP2
Automatic matches of the figure's words to Mus musculus gene names (unchecked): Wfs1, Lpl, Hnf1b, Cdkn2b, Fabp2

Caption: SNPs in 3′UTR of target genes associated with diabetes: (A) Downregulation of WFS1 due to SNPs rs1046322 (G>A) and rs9457 (G>C) via miRNAs miR185 and miR668 induces β-cell apoptosis and declines insulin secretion due to ER Ca+2 stress. (B) SNP rs13702 (C>T) in LPL gene disrupts binding site for miR410. Its overexpression has pathological impact on liver and muscles leading to insulin resistance; whereas in adipose tissue it increases glucose metabolism. (C) SNP rs2229295 (C>A) of HNF1B creates new binding site for miR214-5p and miR550-5p, increasing glucose metabolism. (D) CDKN2B’s downregulation due to SNP rs1063192 (T>C) by miR323-5p maintains glucose homeostasis and promotes proliferation of β-cells. (E) Over-expression of FABP2 due to SNP rs11724758 (G>A) activates PPAR signaling pathway which in-turn leads to lipid metabolism.
Paper: SNPs in miRNAs and Target Sequences: Role in Cancer and Diabetes. Yogita Chhichholiya, et al. Front Genet. 2021;12:793523. PMC8673831, F4
Pathway figure: SNPs in miRNAs and Target Sequences: Role in Cancer and Diabetes
